One subsystem of iEKO11_1354, a genome-scale metabolic model of Escherichia coli KO11FL: 9 reactions and 8 genes.

- Aminoacetone + H2O + O2 -> Hydrogen peroxide + Methylglyoxal + Ammonium in the cytosol. Aminoacetone:oxygen oxidoreductase(deaminating)(flavin-containing) (EC 1.4.3.4, 1.4.3.21, 1.4.3.6), no gene assigned.
- H+ + Methylglyoxal + NADPH -> Acetol cytosol + NADP+ in the cytosol. Aldose reductase (methylglyoxal) (EC 1.1.1.-), encoded by EKO11_0703 or EKO11_3716 or EKO11_1994 or EKO11_0713.
- H2O + Methylglyoxal -> H+ + D-Lactate in the cytosol. Glyoxalase III (EC 4.2.1.130), no gene assigned.
- H+ + Methylglyoxal + NADH -> D-Lactaldehyde + NAD+ in the cytosol. D-Lactaldehyde:NAD+ 1-oxidoreductase (EC 1.1.1.79, 1.1.1.78), encoded by EKO11_4366.
- H+ + D-Lactaldehyde + NADH <-> (R)-Propane-1,2-diol + NAD+ in the cytosol. Lacaldehyde reductase (R-propane-1,2-diol forming) (EC 1.1.1.77), no gene assigned.
- H+ + Methylglyoxal + NADPH -> L-Lactaldehyde + NADP+ in the cytosol. L-Lactaldehyde:NADP+ 1-oxidoreductase (EC 1.1.1.283, 1.2.1.49), no gene assigned.
- Reduced glutathione + Methylglyoxal -> (R)-S-Lactoylglutathione in the cytosol. Lactoylglutathione lyase (EC 4.4.1.5), encoded by EKO11_2123.
- H2O + (R)-S-Lactoylglutathione -> Reduced glutathione + H+ + D-Lactate in the cytosol. Hydroxyacylglutathione hydrolase (EC 3.1.2.6), encoded by EKO11_3711.
- Dihydroxyacetone phosphate -> Methylglyoxal + Phosphate in the cytosol. Methylglyoxal synthase (EC 4.2.3.3), encoded by EKO11_2867.

Subsystem: Methylglyoxal Metabolism